Participants:
- (3S)-3-hydroxyadipyl-CoA [(3S)-hydroxyadipyl-CoA(5−)]: CHEBI:132183; formula C27H39N7O20P3S, charge -5; SMILES CC(C)(COP(=O)([O-])OP(=O)([O-])OC[C@H]1O[C@@H](n2cnc3c(N)ncnc32)[C@H](O)[C@@H]1OP(=O)([O-])[O-])[C@@H](O)C(=O)NCCC(=O)NCCSC(=O)C[C@@H](O)CCC(=O)[O-]
- NAD(+) [NAD(1−)]: CHEBI:57540; formula C21H26N7O14P2, charge -1; SMILES NC(=O)c1ccc[n+]([C@@H]2O[C@H](COP(=O)([O-])OP(=O)([O-])OC[C@H]3O[C@@H](n4cnc5c(N)ncnc54)[C@H](O)[C@@H]3O)[C@@H](O)[C@H]2O)c1
- 3-oxoadipyl-CoA [3-oxoadipyl-CoA(5−)]: CHEBI:57348; formula C27H37N7O20P3S, charge -5; SMILES CC(C)(COP(=O)([O-])OP(=O)([O-])OC[C@H]1O[C@@H](n2cnc3c(N)ncnc32)[C@H](O)[C@@H]1OP(=O)([O-])[O-])[C@@H](O)C(=O)NCCC(=O)NCCSC(=O)CC(=O)CCC(=O)[O-]
- NADH [NADH(2−)]: CHEBI:57945; formula C21H27N7O14P2, charge -2; SMILES NC(=O)C1=CN([C@@H]2O[C@H](COP(=O)([O-])OP(=O)([O-])OC[C@H]3O[C@@H](n4cnc5c(N)ncnc54)[C@H](O)[C@@H]3O)[C@@H](O)[C@H]2O)C=CC1
- H(+) [hydron]: CHEBI:15378; formula H, charge 1; SMILES [H+]
Reaction SMILES (left to right): CC(C)(COP(=O)([O-])OP(=O)([O-])OC[C@H]1O[C@@H](N2C=NC3=C2N=CN=C3N)[C@H](O)[C@@H]1OP(=O)([O-])[O-])[C@@H](O)C(=O)NCCC(=O)NCCSC(=O)C[C@@H](O)CCC(=O)[O-].NC(=O)C1=CC=C[N+]([C@@H]2O[C@H](COP(=O)([O-])OP(=O)([O-])OC[C@H]3O[C@@H](N4C=NC5=C4N=CN=C5N)[C@H](O)[C@@H]3O)[C@@H](O)[C@H]2O)=C1>>CC(C)(COP(=O)([O-])OP(=O)([O-])OC[C@H]1O[C@@H](N2C=NC3=C2N=CN=C3N)[C@H](O)[C@@H]1OP(=O)([O-])[O-])[C@@H](O)C(=O)NCCC(=O)NCCSC(=O)CC(=O)CCC(=O)[O-].NC(=O)C1=CN([C@@H]2O[C@H](COP(=O)([O-])OP(=O)([O-])OC[C@H]3O[C@@H](N4C=NC5=C4N=CN=C5N)[C@H](O)[C@@H]3O)[C@@H](O)[C@H]2O)C=CC1.[H+]
Status: approved, chemically balanced.

Enzymes curated in Swiss-Prot (1 proteins, 1 organisms):
- Escherichia coli (strain K12): paaH, 3-hydroxyadipyl-CoA dehydrogenase (P76083; experimental; PMID:20660314)

Literature: PMID:9748275, PMID:20660314

These participants make up RHEA:34851: (3S)-3-hydroxyadipyl-CoA + NAD(+) = 3-oxoadipyl-CoA + NADH + H(+)
Gene Ontology function: GO:0003857 (3S)-3-hydroxyacyl-CoA dehydrogenase (NAD+) activity
Cross-references: KEGG R06941; EcoCyc RXN0-2044; MetaCyc RXN0-2044
Specific form of: a (3S)-3-hydroxyacyl-CoA + NAD(+) = a 3-oxoacyl-CoA + NADH + H(+) (RHEA:22432)
